26-hydroxyhexacosanoate (cpd29018) in ModelSEED biochemistry

formula C26H51O3, charge -1, mass 412.695; SMILES O=C([O-])CCCCCCCCCCCCCCCCCCCCCCCCCO; InChIKey GGDUSUKUCOFETL-UHFFFAOYSA-M

Synonyms: 26-OH-C26:0(1-); 26-hydroxycerotate; 26-hydroxyhexacosanoic acid; omega-OH-hexacosanoate; omega-hydroxycerotate; omega-hydroxyhexacosanoate

ChEBI 76305

Formed in:
- hexacosanoate => 26-hydroxyhexacosanoate (rxn37842)
- O2 + hexacosanoate + reduced [NADPH--hemoprotein reductase] <=> H2O + H+ + 26-hydroxyhexacosanoate + oxidized [NADPH--hemoprotein reductase] (rxn51108)
Consumed in:
- O2 + 26-hydroxyhexacosanoate + reduced [NADPH--hemoprotein reductase] <=> 2 H2O + H+ + 26-oxohexacosanoate + oxidized [NADPH--hemoprotein reductase] (rxn50934)
- NAD + 26-hydroxyhexacosanoate <=> NADH + H+ + 26-oxohexacosanoate (rxn51110)